Ortholog: nephthenol/cembrene A/pentamethylcyclopentadecatrienol synthase
KEGG ortholog K20505
Symbol: dtcycB
EC: 4.2.3.149, 4.2.3.150, 4.2.3.151
